Transport, Outer Membrane in Geobacter metallireducens
Subsystem of Feist2014 - Geobacter metallireducens GS-15 metabolism (BioModels MODEL2204190002), a genome-scale metabolic model of Geobacter metallireducens. It holds 65 reactions and 2 genes.

reaction | equation | compartment | EC | gene rule | PMID
2-oxobutanoate transport via diffusion (extracellular to periplasm) | 2-Oxobutanoate [extra-organism] ⇌ 2-Oxobutanoate [periplasm] | several | - | Gmet_1832 or Gmet_2727 | -
3-methylbutanoic acid transport via diffusion (extracellular to periplasm) | 3-Methylbutanoic acid [extra-organism] ⇌ 3-Methylbutanoic acid [periplasm] | several | - | Gmet_1832 or Gmet_2727 | -
4-hydroxybenzaldehyde transport via diffusion (extracellular to periplasm) | 4-Hydroxybenzaldehyde [extra-organism] ⇌ 4-Hydroxybenzaldehyde [periplasm] | several | - | Gmet_1832 or Gmet_2727 | -
4-Hydroxybenzoate transport (extracellular) | 4-Hydroxybenzoate [extra-organism] ⇌ 4-Hydroxybenzoate [periplasm] | several | - | Gmet_1832 or Gmet_2727 | -
Acetate transport via diffusion (extracellular to periplasm) | Acetate [extra-organism] ⇌ Acetate [periplasm] | several | - | Gmet_1832 or Gmet_2727 | -
Arsenate transporter (extracellular to periplasm) | arsenate [extra-organism] ⇌ arsenate [periplasm] | several | - | Gmet_1832 or Gmet_2727 | -
butanol transport via diffusion (extracellular to periplasm) | butanol [extra-organism] ⇌ butanol [periplasm] | several | - | Gmet_1832 or Gmet_2727 | -
butanesulfonate transport via diffusion (extracellular to periplasm) | butanesulfonate [extra-organism] ⇌ butanesulfonate [periplasm] | several | - | Gmet_1832 or Gmet_2727 | -
Butyrate transport via diffusion (extracellular to periplasm) | Butyrate (n-C4:0) [extra-organism] ⇌ Butyrate (n-C4:0) [periplasm] | several | - | Gmet_1832 or Gmet_2727 | -
benzyl alcohol transport via diffusion (extraorganism to periplasm) | Benzyl alcohol [periplasm] ⇌ Benzyl alcohol [extra-organism] | several | - | Gmet_1832 or Gmet_2727 | -
Benzaldehyde transport via diffusion (Extra-organism to periplasm) | Benzaldehyde [periplasm] ⇌ Benzaldehyde [extra-organism] | several | - | Gmet_1832 or Gmet_2727 | -
Benzoate transport via diffusion (extracellular to periplasm) | Benzoate [extra-organism] ⇌ Benzoate [periplasm] | several | - | Gmet_1832 or Gmet_2727 | -
calcium (Ca+2) transport via diffusion (extracellular to periplasm) | Calcium [extra-organism] ⇌ Calcium [periplasm] | several | 3.6.3.8 | Gmet_1832 or Gmet_2727 | -
cadmium (Cd+2) transport via diffusion (extracellular to periplasm) | Cadmium [extra-organism] ⇌ Cadmium [periplasm] | several | - | Gmet_1832 or Gmet_2727 | -
chloride (Cl-1) transport via diffusion (extracellular to periplasm) | Chloride [extra-organism] ⇌ Chloride [periplasm] | several | - | Gmet_1832 or Gmet_2727 | -
CO2 transport via diffusion (extracellular to periplasm) | CO2 [extra-organism] ⇌ CO2 [periplasm] | several | - | Gmet_1832 or Gmet_2727 | -
cobalt (Co+2) transport via diffusion (extracellular to periplasm) | Co2+ [extra-organism] ⇌ Co2+ [periplasm] | several | - | Gmet_1832 or Gmet_2727 | -
cromate transport via diffusion (extracellular to periplasm) | chromate [extra-organism] ⇌ chromate [periplasm] | several | - | Gmet_1832 or Gmet_2727 | -
copper (Cu+2) transport via diffusion (extracellular to periplasm) | Cu2+ [extra-organism] ⇌ Cu2+ [periplasm] | several | - | Gmet_1832 or Gmet_2727 | -
copper (Cu+1) transport via diffusion (extracellular to periplasm) | Cu+ [extra-organism] ⇌ Cu+ [periplasm] | several | - | Gmet_1832 or Gmet_2727 | -
ethanesulfonate transport via diffusion (extracellular to periplasm) | ethanesulfonate [extra-organism] ⇌ ethanesulfonate [periplasm] | several | - | Gmet_1832 or Gmet_2727 | -
ethanol transport via diffusion (extracellular to periplasm) | Ethanol [extra-organism] ⇌ Ethanol [periplasm] | several | - | Gmet_1832 or Gmet_2727 | -
iron (II) transport via diffusion (extracellular to periplasm) | Fe2+ [extra-organism] ⇌ Fe2+ [periplasm] | several | - | Gmet_1832 or Gmet_2727 | -
iron (III) transport via diffusion (extracellular to periplasm) | Fe3+ [extra-organism] ⇌ Fe3+ [periplasm] | several | - | Gmet_1832 or Gmet_2727 | -
formate transport via diffusion (extracellular to periplasm) | Formate [extra-organism] ⇌ Formate [periplasm] | several | - | Gmet_1832 or Gmet_2727 | -
D-galacturonate transport via diffusion (extracellular to periplasm) | D-Galacturonate [extra-organism] ⇌ D-Galacturonate [periplasm] | several | - | Gmet_1832 or Gmet_2727 | -
D-glucuronat transport via diffusion (extracellular to periplasm) | D-Glucuronate [extra-organism] ⇌ D-Glucuronate [periplasm] | several | - | Gmet_1832 or Gmet_2727 | -
Guanine transport via diffusion (extracellular to periplasm) | Guanine [extra-organism] ⇌ Guanine [periplasm] | several | - | Gmet_1832 or Gmet_2727 | -
H2O transport via diffusion (extracellular to periplasm) | H2O [extra-organism] ⇌ H2O [periplasm] | several | - | Gmet_1832 or Gmet_2727 | -
hydrogen transport via diffusion (extracellular to periplasm) | H2 [extra-organism] ⇌ H2 [periplasm] | several | - | Gmet_1832 or Gmet_2727 | -
Hypoxanthine transport via diffusion (extracellular to periplasm) | Hypoxanthine [extra-organism] ⇌ Hypoxanthine [periplasm] | several | - | Gmet_1832 or Gmet_2727 | -
proton transport via diffusion (extracellular to periplasm) | H+ [extra-organism] ⇌ H+ [periplasm] | several | - | Gmet_1832 or Gmet_2727 | -
Isobutyrate transport via diffusion (extracellular to periplasm) | Isobutyrate [extra-organism] ⇌ Isobutyrate [periplasm] | several | - | Gmet_1832 or Gmet_2727 | -
L-isoleucine transport via diffusion (extracellular to periplasm) | L-Isoleucine [extra-organism] ⇌ L-Isoleucine [periplasm] | several | - | Gmet_1832 or Gmet_2727 | -
isethionate transport via diffusion (extracellular to periplasm) | Isethionic acid [extra-organism] ⇌ Isethionic acid [periplasm] | several | - | Gmet_1832 or Gmet_2727 | -
potassium transport via diffusion (extracellular to periplasm) | potassium [extra-organism] ⇌ potassium [periplasm] | several | - | Gmet_1832 or Gmet_2727 | -
L-cysteate transport via ABC system  (extracellular to periplasm) | L-Cysteate [extra-organism] ⇌ L-Cysteate [periplasm] | several | - | Gmet_1832 or Gmet_2727 | -
L-leucine transport via diffusion (extracellular to periplasm) | L-Leucine [extra-organism] ⇌ L-Leucine [periplasm] | several | - | Gmet_1832 or Gmet_2727 | -
L-lysine transport via diffusion (extracellular to periplasm) | L-Lysine [extra-organism] ⇌ L-Lysine [periplasm] | several | - | Gmet_1832 or Gmet_2727 | -
Methanol transport via diffusion (extracellular to periplasm) | Methanol [extra-organism] ⇌ Methanol [periplasm] | several | - | Gmet_1832 or Gmet_2727 | -
magnesium (Mg+2) transport via diffusion (extracellular to periplasm) | magnesium [extra-organism] ⇌ magnesium [periplasm] | several | - | Gmet_1832 or Gmet_2727 | -
Manganese (Mn+2) transport via diffusion (extracellular to periplasm) | Mn2+ [extra-organism] ⇌ Mn2+ [periplasm] | several | - | Gmet_1832 or Gmet_2727 | -
molybdate transport via diffusion (extracellular to periplasm) | Molybdate [extra-organism] ⇌ Molybdate [periplasm] | several | - | Gmet_1832 or Gmet_2727 | -
methanesulfonate transport via diffusion (extracellular to periplasm) | methanesulfonate [extra-organism] ⇌ methanesulfonate [periplasm] | several | - | Gmet_1832 or Gmet_2727 | -
Nitrogen exchange, diffusion (extra-organism to periplasm) | nitrogen [extra-organism] ⇌ nitrogen [periplasm] | several | - | Gmet_1832 or Gmet_2727 | -
sodium transport via diffusion (extracellular to periplasm) | Sodium [extra-organism] ⇌ Sodium [periplasm] | several | - | Gmet_1832 or Gmet_2727 | -
ammonia transport via diffusion (extracellular to periplasm) | Ammonium [extra-organism] ⇌ Ammonium [periplasm] | several | - | Gmet_1832 or Gmet_2727 | -
nickel transport via diffusion (extracellular to periplasm) | nickel [extra-organism] ⇌ nickel [periplasm] | several | - | Gmet_1832 or Gmet_2727 | -
nitrite transport via diffusion (extracellular to periplasm) | Nitrite [extra-organism] ⇌ Nitrite [periplasm] | several | - | Gmet_1832 or Gmet_2727 | -
nitrate transport via diffusion (extracellular to periplasm) | Nitrate [extra-organism] ⇌ Nitrate [periplasm] | several | - | Gmet_1832 or Gmet_2727 | -
Oxalate:Formate antiporter (extracellular to periplasm) | Oxalate [extra-organism] ⇌ Oxalate [periplasm] | several | - | Gmet_1832 or Gmet_2727 | -
phosphate transport via diffusion (extracellular to periplasm) | Phosphate [extra-organism] ⇌ Phosphate [periplasm] | several | - | Gmet_1832 or Gmet_2727 | -
propionate transport via diffusion | Propionate (n-C3:0) [extra-organism] ⇌ Propionate (n-C3:0) [periplasm] | several | - | Gmet_1832 or Gmet_2727 | -
propanol transport via diffusion (extracellular to periplasm) | Propanol [extra-organism] ⇌ Propanol [periplasm] | several | - | Gmet_1832 or Gmet_2727 | -
pentanoate transport via diffusion (extracellular to periplasm) | Pentanoate [extra-organism] ⇌ Pentanoate [periplasm] | several | - | Gmet_1832 or Gmet_2727 | -
pyruvate transport via diffusion (extracellular to periplasm) | Pyruvate [extra-organism] ⇌ Pyruvate [periplasm] | several | - | Gmet_1832 or Gmet_2727 | -
sulfite transport via diffusion (extracellular to periplasm) | Sulfite [extra-organism] ⇌ Sulfite [periplasm] | several | - | Gmet_1832 or Gmet_2727 | -
sulfate transport via diffusion (extracellular to periplasm) | Sulfate [extra-organism] ⇌ Sulfate [periplasm] | several | - | Gmet_1832 or Gmet_2727 | -
sulfoaceate transport via diffusion (extracellular to periplasm) | sulfoacetate [extra-organism] ⇌ sulfoacetate [periplasm] | several | - | Gmet_1832 or Gmet_2727 | -
taurine transport via diffusion (extracellular to periplasm) | Taurine [extra-organism] ⇌ Taurine [periplasm] | several | - | Gmet_1832 or Gmet_2727 | -
toluene  outer membrane porin transport | Toluene [extra-organism] ⇌ Toluene [periplasm] | several | - | Gmet_1832 or Gmet_2727 | -
thiosulfate transport via diffusion (extracellular to periplasm) | Thiosulfate [extra-organism] ⇌ Thiosulfate [periplasm] | several | - | Gmet_1832 or Gmet_2727 | -
tungstate transport via diffusion (extracellular to periplasm) | tungstate [extra-organism] ⇌ tungstate [periplasm] | several | - | Gmet_1832 or Gmet_2727 | -
L-valine transport via diffusion (extracellular to periplasm) | L-Valine [extra-organism] ⇌ L-Valine [periplasm] | several | - | Gmet_1832 or Gmet_2727 | -
zinc (Zn+2) transport via diffusion (extracellular to periplasm) | Zinc [extra-organism] ⇌ Zinc [periplasm] | several | - | Gmet_1832 or Gmet_2727 | -

Genes: Gmet_1832, Gmet_2727